Schematic illustration summarizing the mechanism by which NSUN2 promotes colorectal cancer (CRC)
NSUN2 promotes colorectal cancer progression and increases lapatinib sensitivity by enhancing CUL4B/ErbB‐STAT3 signalling in a non‐m5C manner. Yuanbo Hu, et al. Clin Transl Med. 2025 Apr;15(4). PMC11953055, F8

Schematic illustration summarizing the mechanism by which NSUN2 promotes colorectal cancer (CRC). NSUN2 is highly expressed in CRC and promotes malignancy by interacting with CUL4B to activate the ErbB‐STAT3 signalling pathway in an m5C‐independent manner. NSUN2‐mediated elevation of EGFR/HER2 expression enhances the sensitivity of CRC to lapatinib

Possible Homo sapiens genes, matched automatically to the figure's text: STAT3, NSUN2, CUL4B, EGFR
